EC 2.7.1.209: L-erythrulose 4-kinase (BRENDA)
Reaction: ATP + L-erythrulose = ADP + L-erythrulose 4-phosphate
Class: Transferases > Transferring phosphorus-containing groups > Phosphotransferases with an alcohol group as acceptor
Synonyms: lerK
MetaCyc pathways: D-apionate degradation I (xylose isomerase family decarboxylase); L-threitol degradation

Protein:
- lerK (A0R758); Mycolicibacterium smegmatis [Huang 2015]

Natural substrates and products:
- ATP + L-erythrulose -> ADP + L-erythrulose 4-phosphate (the enzyme participates in the degradation of L-threitol); Mycolicibacterium smegmatis [Huang 2015]

Substrates and products:
- ATP + D-erythrulose -> ADP + D-erythrulose 4-phosphate (catalytic efficiency is 4fold lower compared to L-erythrulose as substrate); Mycolicibacterium smegmatis [Huang 2015]
- ATP + dihydroxyacetone -> ? (catalytic efficiency is about 100fold lower compared to L-erythrulose as substrate); Mycolicibacterium smegmatis [Huang 2015]
- ATP + L-erythrulose -> ADP + L-erythrulose 4-phosphate; Mycolicibacterium smegmatis [Huang 2015]

KM:
- 0.003 mM for L-erythrulose (pH and temperature not specified in the publication); Mycolicibacterium smegmatis [Huang 2015]
- 0.0106 mM for D-erythrulose (pH and temperature not specified in the publication); Mycolicibacterium smegmatis [Huang 2015]
- 0.0378 mM for dihydroxyacetone (pH and temperature not specified in the publication); Mycolicibacterium smegmatis [Huang 2015]

kcat:
- 1.6 s-1 for D-erythrulose (pH and temperature not specified in the publication); Mycolicibacterium smegmatis [Huang 2015]
- 1.79 s-1 for L-erythrulose (pH and temperature not specified in the publication); Mycolicibacterium smegmatis [Huang 2015]
- 2.12 s-1 for dihydroxyacetone (pH and temperature not specified in the publication); Mycolicibacterium smegmatis [Huang 2015]

kcat/KM:
- 150.9 mM-1 s-1 for D-erythrulose (pH and temperature not specified in the publication); Mycolicibacterium smegmatis [Huang 2015]
- 56.1 mM-1 s-1 for dihydroxyacetone (pH and temperature not specified in the publication); Mycolicibacterium smegmatis [Huang 2015]
- 597 mM-1 s-1 for L-erythrulose (pH and temperature not specified in the publication); Mycolicibacterium smegmatis [Huang 2015]

Function:
- metabolism (the enzyme participates in the degradation of L-threitol); Mycolicibacterium smegmatis [Huang 2015]

Names used:
- lerK; Mycolicibacterium smegmatis [Huang 2015]

References:
[Huang 2015] Huang, H.; Carter, M.S.; Vetting, M.W.; Al-Obaidi, N.; Patskovsky, Y.; Almo, S.C.; Gerlt, J.A. A general strategy for the discovery of metabolic pathways: D-threitol, L-threitol, and erythritol utilization in Mycobacterium smegmatis (2015), J. Am. Chem. Soc., 137, 14570-14573.